Organism: Arabidopsis thaliana (Mouse-ear cress)

Member: Folylpolyglutamate synthase, gene FPGS1 (At5g05980), UniProt F4K2A1, EC 6.3.2.17
  (6S)-5,6,7,8-tetrahydrofolyl-(gamma-L-Glu)(n) + L-glutamate + ATP = (6S)-5,6,7,8-tetrahydrofolyl-(gamma-L-Glu)(n+1) + ADP + phosphate + H(+) [RHEA:10580] PMID:11752472
  Cofactors: a monovalent cation
  Location: Plastid, chloroplast
  Evidence for the pathway: by similarity
Member: Folylpolyglutamate synthase, gene FPGS2 (At3g10160), UniProt F4J2K2, EC 6.3.2.17
  (6S)-5,6,7,8-tetrahydrofolyl-(gamma-L-Glu)(n) + L-glutamate + ATP = (6S)-5,6,7,8-tetrahydrofolyl-(gamma-L-Glu)(n+1) + ADP + phosphate + H(+) [RHEA:10580] PMID:11752472
  Cofactors: a monovalent cation
  Location: Mitochondrion inner membrane. Mitochondrion matrix
  Function: Catalyzes conversion of folates to polyglutamate derivatives allowing concentration of folate compounds in the cell and the intracellular retention of these cofactors, which are important substrates for most of the folate-dependent enzymes that are involved in one-carbon transfer reactions involved in purine, pyrimidine and amino acid synthesis. Essential for organellar and whole-plant folate homeostasis.
  Evidence for the pathway: by similarity
Member: Folylpolyglutamate synthase, gene FPGS3 (At3g55630), UniProt Q8W035, EC 6.3.2.17
  (6S)-5,6,7,8-tetrahydrofolyl-(gamma-L-Glu)(n) + L-glutamate + ATP = (6S)-5,6,7,8-tetrahydrofolyl-(gamma-L-Glu)(n+1) + ADP + phosphate + H(+) [RHEA:10580] PMID:11752472
  Cofactors: a monovalent cation
  Location: Cytoplasm
  Function: Catalyzes conversion of folates to polyglutamate derivatives allowing concentration of folate compounds in the cell and the intracellular retention of these cofactors, which are important substrates for most of the folate-dependent enzymes that are involved in one-carbon transfer reactions involved in purine, pyrimidine and amino acid synthesis. Essential for organellar and whole-plant folate homeostasis.
  Evidence for the pathway: by similarity

Pathway: tetrahydrofolylpolyglutamate biosynthesis (cofactor biosynthesis) in Arabidopsis thaliana (Mouse-ear cress).
